Drug: Talampicillin (INN)
KEGG drug D08557

[Properties]
- Formula: C24H23N3O6S
- Exact mass: 481.1308
- Mol weight: 481.52

[Efficacy]
- Antibacterial, Cell wall biosynthesis inhibitor

[Targets]
- penicillin binding protein

[Pathways of the targets]
- Peptidoglycan biosynthesis (ko00550)

[Interactions]
- Drug interaction

[Class]
- Antibacterial
- DG01710  beta-Lactam antibiotic
- DG01713  Penicillin skeleton group
- DG01480  Penicillin
- DG01780  Extended spectrum penicillin

[Classification]
- Anatomical Therapeutic Chemical (ATC) classification > J ANTIINFECTIVES FOR SYSTEMIC USE > J01 ANTIBACTERIALS FOR SYSTEMIC USE > J01C BETA-LACTAM ANTIBACTERIALS, PENICILLINS > J01CA Penicillins with extended spectrum > J01CA15 Talampicillin
- Drug groups > Antibacterial > DG01710  beta-Lactam antibiotic > DG01713  Penicillin skeleton group > DG01480  Penicillin > DG00529  Talampicillin
- Drug groups > Antibacterial > DG01780  Extended spectrum penicillin > DG00529  Talampicillin
- Antimicrobials > Antibacterials > Cell wall biosynthesis inhibitor, beta-lactam > Extended spectrum penicillin

[Comment]
- Same as: C11751
- ATC code: J01CA15
- Chemical structure group: DG00529

[Cross-references]
- CAS: 47747-56-8
- PubChem: 96025242
- LigandBox: D08557
- NIKKAJI: J9.701B
